# IGF1R (insulin like growth factor 1 receptor)

Organism: Sus scrofa
Source: PhosphoSitePlus regulatory sites

Modified sites with a known effect (1):
- Y1161 phosphorylation: FGMTRDIyETDYYRK | domain PK_Tyr_Ser-Thr | function: activity, induced | PMID 14976148

Protein type: EC 2.7.10.1; KINASE; Kinase, protein; Membrane protein, integral; Protein kinase, TK; Protein kinase, tyrosine (receptor)
UniProt: NP_999337
